OptFlux repository model iTZ479: genome-scale metabolic model of Thermotoga maritima MSB8

The model has 645 reactions, 647 metabolites and 479 genes. Metabolites by compartment: cytoplasm 492, extracellular 155.

Subsystems (reactions, genes):
- Reactions with no subsystem: 83, 0
- Transport: 61, 96
- Purine Metabolism: 32, 13
- Pyrimidine Metabolism: 32, 14
- tRNA Metabolism: 22, 25
- Folate Metabolism: 21, 14
- Fatty Acid Synthesis: 20, 8
- Valine, Leucine, and Isoleucine Metabolism: 15, 13
- Carbohydrate Metabolism: 15, 10
- Methionine Metabolism: 14, 11
- Energy Metabolism: 14, 30
- Purine Biosynthesis: 13, 14
- Phenylalanine Tyrosine Tryptophan Biosynthesis: 13, 12
- Glycolysis/Gluconeogenesis: 13, 13
- Mannan Metabolism: 13, 6
- Peptidoglycan Biosynthesis: 12, 10
- NAD Metabolism: 12, 12
- Terpenoid biosynthesis: 11, 9
- Alternate Carbon Metabolism: 10, 13
- Pyruvate Met: 9, 13
- Riboflavin Metabolism: 9, 5
- Histidine Biosynthesis: 9, 10
- Arginine Biosynthesis: 8, 7
- Citric Acid Cycle: 8, 13
- Others: 8, 7
- Threonine Metabolism: 8, 8
- Pyrimidine Biosynthesis: 8, 9
- Pantothenate and CoA Metabolism: 8, 7
- Pentose Phosphate Pathway: 8, 9
- Lysine Biosynthesis: 7, 7
- Aminosugar Metabolism: 7, 6
- Lipid Biosynthesis: 7, 4
- Chorismate Biosynthesis: 7, 6
- Proline Biosynthesis: 7, 7
- Galactose metabolism: 7, 7
- Xylan Metabolism: 7, 7
- Cysteine Metabolism: 6, 6
- Thiamine Biosynthesis: 6, 3
- Cellulose Metabolism: 5, 5
- Glucuronate Metabolism: 5, 5
- Glycine and Serine Metabolism: 5, 5
- Glucan Metabolism: 5, 6
- Alanine and Aspartate Metabolism: 4, 3
- Glutamate Metabolism: 4, 7
- Inositol Phosphate Metabolism: 4, 3
- Rhamnose Metabolism: 4, 3
- Starch Metabolism: 3, 2
- Spermidine Biosynthesis: 3, 2
- Arabinose Metabolism: 2, 2
- Biotin Biosynthesis: 2, 2
- Butanoate Metabolism: 2, 2
- Entner-Doudoroff pathway: 2, 4
- Ribose Metabolism: 2, 1
- Raffinose Metabolism: 2, 2
- Glycogene synthesis: 2, 3
- Glycerophospholipid Metabolism: 2, 1
- Laminarine Metabolism: 2, 3
- Maltose Metabolism: 2, 2
- Mannitol Metabolism: 2, 1
- Glycolipid Synthesis: 2, 0
- Pantothenate and CoA Biosynthesis: 1, 1
- Glutamate and glutamin metabolism: 1, 0
- Glycogen Metabolism: 1, 1
- Serine Metabolism: 1, 1
- Pentose and Glucuronate Interconversions: 1, 1
- Vitamin B6 Metabolism: 1, 2
- Sucrose Metabolism: 1, 3
- Trehalose Metabolism: 1, 0
- Fructose Metabolism: 1, 1

Biomass reaction Biomass Thermotoga - values taken from iJR904: 0.05 5-Methyltetrahydrofolate + 0.003495 Thermotoga maritima glycolipid 1 + 0.003495 Thermotoga maritima glycolipid 2 + 5e-05 Acetyl-CoA + 0.488 L-Alanine + 0.001 AMP + 0.281 L-Arginine + 0.458 L-Aspartate + 45.7318 ATP + 6e-06 Coenzyme A + 0.126 CTP + 0.087 L-Cysteine + 0.0247 dATP + 0.0254 dCTP + 0.0254 dGTP + 0.001398 13,14-Dimethyloctacosanedioic acid ACP (C30:0 ACP) + 0.001398 15,16-Dimethyltriacontanedioic acid ACP (C32:0 ACP) + 0.0247 dTTP + 1e-05 Flavin adenine dinucleotide oxidized + 0.25 L-Glutamine + 0.25 L-Glutamate + 0.582 Glycine + 0.154 Glycogen + 0.203 GTP + 45.5608 H2O + 0.09 L-Histidine + 0.276 L-Isoleucine + 0.428 L-Leucine + 0.326 L-Lysine + 0.146 L-Methionine + 0.00215 Nicotinamide adenine dinucleotide + 5e-05 Nicotinamide adenine dinucleotide - reduced + 0.00013 Nicotinamide adenine dinucleotide phosphate + 0.0004 Nicotinamide adenine dinucleotide phosphate - reduced + 0.001398 1,2-dihexadecanoyl-sn-glycerol 3-phosphate + 0.0276 Peptidoglycan subunit of Thermotoga maritima + 0.001398 Phosphatidylglycerophosphate (dihexadecanoyl, n-C16:0) + 0.176 L-Phenylalanine + 0.21 L-Proline + 0.035 Putrescine + 0.205 L-Serine + 0.007 Spermidine + 3e-06 Succinyl-CoA + 0.241 L-Threonine + 0.054 L-Tryptophan + 0.131 L-Tyrosine + 0.001398 Undecaprenyl diphosphate + 0.136 UTP + 0.402 L-Valine => 45.5608 ADP + 45.5603 H+ + 45.5628 Phosphate + 0.7302 Diphosphate